Type: small molecule
Organism: Homo sapiens

Curated causal relations that act on it:
CS (Citrate synthase, mitochondrial) up-regulates the quantity of [this small molecule] by chemical modification.
  Evidence (PMID 3013232; Homo sapiens): Citrate synthase catalyzes an important step within the cycle, the Claisen condensation of acetyl-Coenzyme A with oxaloacetate to form citrate; and it is the only enzyme in the cycle that can catalyze the formation of a carbon-carbon bond.

acetyl-CoA (small molecule) up-regulates the quantity of [this small molecule] as its precursor.
  Evidence (PMID 3013232; Homo sapiens): Citrate synthase catalyzes an important step within the cycle, the Claisen condensation of acetyl-Coenzyme A with oxaloacetate to form citrate; and it is the only enzyme in the cycle that can catalyze the formation of a carbon-carbon bond.

oxaloacetate(2-) (small molecule) up-regulates the quantity of [this small molecule] as its precursor.
  Evidence (PMID 3013232; Homo sapiens): Citrate synthase catalyzes an important step within the cycle, the Claisen condensation of acetyl-Coenzyme A with oxaloacetate to form citrate; and it is the only enzyme in the cycle that can catalyze the formation of a carbon-carbon bond.

SLC25A1 (Tricarboxylate transport protein, mitochondrial) up-regulates the quantity of [this small molecule] by relocalization.
  Evidence (PMID 29651165; Homo sapiens): SLC25A1, a mitochondrial carrier that promotes the flux of citrate/isocitrate across the mitochondria, in exchange for the entry of cytosolic malate

ACLY (ATP-citrate synthase) destabilizes [this small molecule] by chemical modification.
  Evidence (PMID 19286649; Homo sapiens): ATP citrate lyase (ACL) is a cytosolic enzyme that catalyzes the synthesis of acetyl-CoA and oxaloacetate using citrate, CoA, and ATP as substrates and Mg(2+) as a necessary cofactor.

ACO1 (Cytoplasmic aconitate hydratase) down-regulates the quantity of [this small molecule] by chemical modification.
  Evidence (PMID 24068518; Homo sapiens): Citrate is converted to cis-aconitate. This is catalyzed by aconitase. Cis-aconitate is an intermediate and is further converted to isocitrate by aconitase. Aconitase is involved in both reactions. In which first dehydration and then rehydration occur and as a result final product isocitrate is obtained.

ACO2 (Aconitate hydratase, mitochondrial) down-regulates the quantity of [this small molecule] by chemical modification.
  Evidence (PMID 24068518; Homo sapiens): Citrate is converted to cis-aconitate. This is catalyzed by aconitase. Cis-aconitate is an intermediate and is further converted to isocitrate by aconitase. Aconitase is involved in both reactions. In which first dehydration and then rehydration occur and as a result final product isocitrate is obtained.

Regulated entity: citrate(3-)
Identifier: CHEBI:16947